MNXR100937: Ketohexokinase (D-xylulose)

Reaction: D-xylulose + ATP = ADP + D-Xylulose 1-phosphate
Not balanced or not checked.
Compounds:
- D-xylulose (MNXM1371292; chebi:17140), C5H10O5, charge 0, SMILES O=C(CO)[C@@H](O)[C@H](O)CO
- ATP (MNXM3; chebi:30616), C10H12N5O13P3, charge -4, SMILES NC1=NC=NC2=C1N=CN2[C@@H]1O[C@H](COP(=O)([O-])OP(=O)([O-])OP(=O)([O-])[O-])[C@@H](O)[C@H]1O
- ADP (MNXM40333; chebi:456216), C10H12N5O10P2, charge -3, SMILES NC1=NC=NC2=C1N=CN2[C@@H]1O[C@H](COP(=O)([O-])OP(=O)([O-])[O-])[C@@H](O)[C@H]1O
- D-Xylulose 1-phosphate (MNXM738646; biggM:xu1p__D)

The same reaction in each source database:
- BiGG KHK2 (Ketohexokinase (D-xylulose)): ADP C10H12N5O10P2 + H+ + D-Xylulose 1-phosphate = ATP C10H12N5O13P3 + D-Xylulose
